Beta-1,3-galactosyl-O-glycosyl-glycoprotein beta-1,6-N-acetylglucosaminyltransferase 3 (gene GCNT3, UniProt O95395, HMDBP11743, locus 15q21.3); also called C2GnT-mucin type, Core 2/core 4 beta-1,6-N-acetylglucosaminyltransferase, C2GnT-M, hC2GnT-M, C2/4GnT

Organism: Homo sapiens
EC: 2.4.1.102, 2.4.1.148, 2.4.1.150
Specific function: Glycosyltransferase that can synthesize all known mucin beta 6 N-acetylglucosaminides. Mediates core 2 and core 4 O-glycan branching, 2 important steps in mucin-type biosynthesis. Has also I-branching enzyme activity by converting linear into branched poly-N-acetyllactosaminoglycans, leading to introduce the blood group I antigen during embryonic development.

Reactions:
Uridine diphosphate-N-acetylglucosamine + beta-D-galactosyl-1,3-N-acetyl-D-galactosaminyl-R = Uridine 5'-diphosphate + beta-D-galactosyl-1,3-(N-acetyl-beta-D-glucosaminyl-1,6)-N-acetyl-D-galactosaminyl-R (experimental data)
Uridine diphosphate-N-acetylglucosamine + beta-D-galactosyl-1,4-N-acetyl-D-glucosaminyl-R = Uridine 5'-diphosphate + N-acetyl-beta-D-glucosaminyl-1,6-beta-D-galactosyl-1,4-N-acetyl-D-glucosaminyl-R (experimental data)
UDP-N-acetyl-D-glucosamine + T antigen = UDP+ (experimental data; R05912)
UDP-N-acetyl-D-glucosamine+ = UDP+ (experimental data; R05915)

Pathways:
Mucin type O-glycan biosynthesis (map00512); protein glycosylation

Associated metabolites:
Uridine diphosphate-N-acetylglucosamine; Uridine 5'-diphosphate

Gene Ontology:
Biological process: tissue morphogenesis; kidney morphogenesis; immunoglobulin production in mucosal tissue; O-glycan processing; post-translational protein modification; intestinal absorption
Cellular component: Golgi membrane; integral to membrane
Molecular function: N-acetyllactosaminide beta-1,6-N-acetylglucosaminyltransferase activity; acetylgalactosaminyl-O-glycosyl-glycoprotein beta-1,6-N-acetylglucosaminyltransferase activity; beta-1,3-galactosyl-O-glycosyl-glycoprotein beta-1,6-N-acetylglucosaminyltransferase activity